Organism: Herminiimonas arsenicoxydans

Member: Bifunctional protein FolD, gene folD (HEAR0745), UniProt A4G352, EC 1.5.1.5, 3.5.4.9
  (6R)-5,10-methylene-5,6,7,8-tetrahydrofolate + NADP(+) = (6R)-5,10-methenyltetrahydrofolate + NADPH [RHEA:22812]
  (6R)-5,10-methenyltetrahydrofolate + H2O = (6R)-10-formyltetrahydrofolate + H(+) [RHEA:23700]
  Evidence for the pathway: by sequence model
Member: Serine hydroxymethyltransferase, gene glyA (HEAR2380), UniProt A4G7M4, EC 2.1.2.1
  (6R)-5,10-methylene-5,6,7,8-tetrahydrofolate + glycine + H2O = (6S)-5,6,7,8-tetrahydrofolate + L-serine [RHEA:15481]
  Cofactors: pyridoxal 5'-phosphate
  Location: Cytoplasm
  Evidence for the pathway: by sequence model

Pathway: tetrahydrofolate interconversion (one-carbon metabolism) in Herminiimonas arsenicoxydans.
